Organism: Synechococcus sp. (strain JA-2-3B'a(2-13)) (Cyanobacteria bacterium Yellowstone B-Prime)

Member: Elongation factor P, gene efp (CYB_0435), UniProt Q2JP65
  Location: Cytoplasm
  Function: Involved in peptide bond synthesis. Stimulates efficient translation and peptide-bond synthesis on native or reconstituted 70S ribosomes in vitro. Probably functions indirectly by altering the affinity of the ribosome for aminoacyl-tRNA, thus increasing their reactivity as acceptors for peptidyl transferase.
  Evidence for the pathway: by sequence model

Pathway: polypeptide chain elongation (protein biosynthesis) in Synechococcus sp. (strain JA-2-3B'a(2-13)) (Cyanobacteria bacterium Yellowstone B-Prime).
